EC 4.6.1.2: guanylate cyclase (BRENDA) (part 10 of 20)
Reaction: GTP = 3',5'-cyclic GMP + diphosphate

Ki:
- inhibition kinetics; Rattus norvegicus, Bos taurus [Bolin 2009]
- 0.00005 mM for Ca2+; Dictyostelium discoideum [Veltman 2004]
- 0.00005 mM for Ca2+ (soluble guanylyl cyclase sGC); Dictyostelium discoideum [Veltman 2004]
- 0.0002 mM for Ca2+ (soluble guanylyl cyclase sGC); Dictyostelium discoideum [Veltman 2004]
- 0.00071 mM for 2',3'-O-(2,4,6-trinitrophenyl)-ATP (in 10 mM MnCl2, 100 mM KCl, 25 mM HEPES/NaOH, pH 7.4, at 30°C); Homo sapiens [Suryanarayana 2009]
- 0.001 mM for Go6976 (in the presence of 1 mM ATP, isozyme GC-A, in 25 mM HEPES (pH 7.4), 50 mM NaCl, 0.1% (w/v) bovine serum albumin, 0.5 mM isobutylmethyl xanthine, 1 mM EDTA, 0.5 mM microcystin and 5 mM MgCl2, at 37°C); Homo sapiens [Robinson 2011]
- 0.0013 mM for Go6976 (in the presence of 1 mM ATP, isozyme GC-B, in 25 mM HEPES (pH 7.4), 50 mM NaCl, 0.1% (w/v) bovine serum albumin, 0.5 mM isobutylmethyl xanthine, 1 mM EDTA, 0.5 mM microcystin and 5 mM MgCl2, at 37°C); Homo sapiens [Robinson 2011]
- 0.00311 mM for 2',3'-O-(2,4,6-trinitrophenyl)-UTP (in 10 mM MnCl2, 100 mM KCl, 25 mM HEPES/NaOH, pH 7.4, at 30°C); Homo sapiens [Suryanarayana 2009]
- 0.0051 mM for 2',3'-O-(2,4,6-trinitrophenyl)-CTP (in 10 mM MnCl2, 100 mM KCl, 25 mM HEPES/NaOH, pH 7.4, at 30°C); Homo sapiens [Suryanarayana 2009]
- 0.0051 mM for AMP-PNP (at 10°C); Bos taurus [Yazawa 2006]
- 0.0072 mM for 2',3'-O-(2,4,6-trinitrophenyl)-GTP (in 10 mM MnCl2, 100 mM KCl, 25 mM HEPES/NaOH, pH 7.4, at 30°C); Homo sapiens [Suryanarayana 2009]
- 0.015 mM for AMP-PNP (at 27°C); Bos taurus [Yazawa 2006]
- 0.029 mM for Ca2+ (37°C, pH 7.4, competitive vs. Mg2+); Bos taurus [Serfass 2001]
- 0.051 mM for O2; Drosophila melanogaster [Huang 2007]
- 0.096 mM for Ca2+ (37°C, pH 7.4, noncompetitive vs. MgGTP); Bos taurus [Serfass 2001]
- 0.22 mM for 2'-deoxy-3'-O-(N-methylanthraniloyl)-GTP (pH 7.4, 30°C); Bos taurus [Gille 2004]
- 0.23 mM for N-methylanthraniloyl-adenosine 5'-[beta,gamma-imido]triphosphate (pH 7.4, 30°C); Bos taurus [Gille 2004]
- 0.3 mM for diphosphate; Homo sapiens [Lee 2000]
- 0.4 mM for N-methylanthraniloyl-ADP (pH 7.4, 30°C); Bos taurus [Gille 2004]
- 0.43 mM for N-methylanthraniloyl-ATP (pH 7.4, 30°C); Bos taurus [Gille 2004]
- 0.53 mM for 2'-deoxy-3'-O-(N-methylanthraniloyl)-guanosine 5'-[beta,gamma-imido]triphosphate (pH 7.4, 30°C); Bos taurus [Gille 2004]
- 0.71 mM for N-methylanthraniloyl-GTP (pH 7.4, 30°C); Bos taurus [Gille 2004]
- 1.1 mM for N-methylanthraniloyl-GTPgammaS (pH 7.4, 30°C); Bos taurus [Gille 2004]
- 1.3 mM for 2'(3')-O-BODIPY-FL-guanosine 5'-[beta,gamma-imido]triphosphate (pH 7.4, 30°C); Bos taurus [Gille 2004]
- 1.5 mM for N-methylanthraniloyl-guanosine 5'-[beta,gamma-imido]triphosphate (pH 7.4, 30°C); Bos taurus [Gille 2004]
- 1.7 mM for N-methylanthraniloyl-xanthosine 5'-[beta,gamma-imido]triphosphate (pH 7.4, 30°C); Bos taurus [Gille 2004]
- 16 mM for 2'-deoxy-3'-O-(N-methylanthraniloyl)-GDP (pH 7.4, 30°C); Bos taurus [Gille 2004]
- 16 mM for UTP (pH 7.4, 30°C); Bos taurus [Gille 2004]
- 2-5 mM for N-methylanthraniloyl-XDP (pH 7.4, 30°C); Bos taurus [Gille 2004]
- 2.3 mM for ATP (37°C, pH 7.5); Homo sapiens [Ruiz-Stewart 2004]
- 23 mM for BODIPY-FL-GTPgammaS (pH 7.4, 30°C); Bos taurus [Gille 2004]
- 24 mM for 2'-dUTP (pH 7.4, 30°C); Bos taurus [Gille 2004]
- 3.2 mM for ITPgammaS (pH 7.4, 30°C); Bos taurus [Gille 2004]
- 3.6 mM for 2'-deoxy-3'-O-(N-methylanthraniloyl)-ATP (pH 7.4, 30°C); Bos taurus [Gille 2004]
- 4.1 mM for UTPgammaS (pH 7.4, 30°C); Bos taurus [Gille 2004]
- 4.2 mM for N-methylanthraniloyl-GDP (pH 7.4, 30°C); Bos taurus [Gille 2004]
- 4.9 mM for N-methylanthraniloyl-ITPgammaS (pH 7.4, 30°C); Bos taurus [Gille 2004]

IC50:
- 0.001 mM for DNIC-G (pH 7.4, 37°C, inhibition of NO-stimulated enzyme); Bos taurus [Mayer 2008]
- 0.002 mM for Go6976 (in the presence of 1 mM ATP, isozyme GC-B, in 25 mM HEPES (pH 7.4), 50 mM NaCl, 0.1% (w/v) bovine serum albumin, 0.5 mM isobutylmethyl xanthine, 1 mM EDTA, 0.5 mM microcystin and 5 mM MgCl2, at 37°C); Homo sapiens [Robinson 2011]
- 0.01 mM for Calmidazolium (purified sGC); Bos taurus [James 2009]
- 0.01 mM for DNIC-Y (pH 7.4, 37°C, inhibition of NO-stimulated enzyme); Bos taurus [Mayer 2008]
- 0.06 mM for 900VGFTTISALSEPIEVVGFLNDL921; Rattus norvegicus [Duda 2008]
- 0.07 mM for ATP; Bos taurus [Alfonzo 2006]
- 0.07 mM for NaCl; Bos taurus [Alfonzo 2006]
- 0.288 mM for 8-oxoguanosine triphosphate (pH 7.4, 37°C, in presence of 0.05 mM GTP); Rattus norvegicus [Bolin 2009]
- 1.8 mM for 8-oxoguanosine triphosphate (pH 7.4, 37°C, in presence of 0.5 mM GTP); Rattus norvegicus [Bolin 2009]

KM:
- activation kinetics and thermodynamics, binding of GTP and NO, overview; Bos taurus [Roy 2008]
- kinetics of ligand binding; Manduca sexta [Hu 2008]
- kinetics, purified recombinant sGC, overview; Bos taurus [Mathis 2008]
- the soluble enzyme has two active sites in the dimer exhibiting positive cooperativity with a Hill coefficient of about 1.5; Chlamydomonas reinhardtii [Winger 2008]
- 0.01 mM for GTP; Rattus norvegicus [Ohlstein 1982]
- 0.02-0.1 mM for GTP; Bos taurus, Rattus norvegicus [White 1974, Hardman 1969]
- 0.025 mM for GTP (30°C, pH 8.0, in the presence of N-(beta-D-glucopyranosyl-N2-acetyl-S-nitroso-D,L-penicillaminamide) and YC-1); Rattus norvegicus [Lamothe 2004]
- 0.03 mM for GTP; Tetrahymena pyriformis [Nagao 1987]
- 0.034 mM for GTP; Rattus norvegicus [Zwiller 1981]
- 0.0357 mM for 2'-O-(N-methylanthraniloyl) guanosine 5'-triphosphate; Homo sapiens [Newton 2010]
- 0.037 mM for GTP (soluble form); Bos taurus [Bocanera 1999]
- 0.039 mM for GTP (30°C, pH 8.0, in the presence of YC-1); Rattus norvegicus [Lamothe 2004]
- 0.043 mM for GTP (purified recombinant sGC in presence of 3-ethyl-3-(ethylaminoethyl)-1-hydroxy-2-oxo-1-triazene); Bos taurus [Mathis 2008]
- 0.0498 mM for GTP (pH 7.5, 37°C, NO-stimulated recombinant enzyme); Homo sapiens [Emmons 2009]
- 0.05 mM for GTP; Rattus norvegicus [Tsai 1978]
- 0.054 mM for GTP (wild-type, 37°C, temperature not specified in the publication, pH not specified in the publication); Homo sapiens [Otto 2017]
- 0.057 mM for GTP (in the presence of NO); Homo sapiens [Koglin 2004]
- 0.06 mM for GTP; Rattus norvegicus [Spruill 1979]
- 0.061 mM for GTP (30°C, pH 8.0, in the presence of N-(beta-D-glucopyranosyl-N2-acetyl-S-nitroso-D,L-peniciiaminamide)); Rattus norvegicus [Lamothe 2004]
- 0.065 mM for GTP (recombinant sGC); Homo sapiens [Lee 2000]
- 0.069 mM for GTP (in the absence of Ca2+ and in the presence of 0.05 mM nitric oxide, in 50 mM HEPES, pH 7.5, at 37°C); Homo sapiens [Ramanathan 2011]
- 0.07 mM for GTP; Escherichia coli [Macchia 1975]
- 0.07 mM for GTP (mutant S502A, temperature not specified in the publication, pH not specified in the publication); Homo sapiens [Otto 2017]
- 0.07 mM for GTP (octylglucoside solubilized enzyme, Mn2+-supported enzyme); Bos taurus [Alfonzo 2006]
- 0.07 mM for guanyl-imidodiphosphate; Rattus norvegicus [Nakane 1978]
- 0.074 mM for GTP (at the basal state of sGC); Homo sapiens [Schmidt 2003]
- 0.085 mM for GTP; Rattus norvegicus [Ohlstein 1982]
- 0.085 mM for GTP (Mn2+-GTP); Rattus norvegicus [Winger 2005]
- 0.088 mM for GTP (mutant S473A, temperature not specified in the publication, pH not specified in the publication); Homo sapiens [Otto 2017]
- 0.09 mM for GTP; Homo sapiens [Russwurm 1998]
- 0.0901 mM for GTP (pH 7.5, 37°C, not stimulated recombinant enzyme); Homo sapiens [Emmons 2009]
- 0.095 mM for GTP; Homo sapiens [Asano 1977]
- 0.099 mM for GTP (mutant S487A, temperature not specified in the publication, pH not specified in the publication); Homo sapiens [Otto 2017]
- 0.1 mM for GTP (alpha2,beta1 isoform); Homo sapiens [Russwurm 1998]
- 0.107 mM for GTP (mutant T500E, temperature not specified in the publication, pH not specified in the publication); Homo sapiens [Otto 2017]
- 0.11 mM for GTP; Rattus norvegicus [Craven 1976]
- 0.111 mM for GTP (mutant T513E, temperature not specified in the publication, pH not specified in the publication); Homo sapiens [Otto 2017]
- 0.113 mM for GTP (mutant S502E, temperature not specified in the publication, pH not specified in the publication); Homo sapiens [Otto 2017]
- 0.116 mM for GTP (mutant S473E, temperature not specified in the publication, pH not specified in the publication); Homo sapiens [Otto 2017]
- 0.12 mM for GTP (30°C, pH 8.0, basal activity); Rattus norvegicus [Lamothe 2004]
- 0.134 mM for GTP (37°C, pH 7.4, recombinant sGC); Homo sapiens [Koglin 2003]
- 0.14 mM for GTP; Tetrahymena pyriformis, Mus musculus [Nagao 1987, Durham 1976]
- 0.14 mM for GTP (native enzyme, Mn2+-supported enzyme); Bos taurus [Alfonzo 2006]
- 0.144 mM for GTP (mutant S487E, temperature not specified in the publication, pH not specified in the publication); Homo sapiens [Otto 2017]
- 0.15 mM for GTP (mutant T500A, temperature not specified in the publication, pH not specified in the publication); Homo sapiens [Otto 2017]
- 0.16 mM for GTP; Arbacia punctulata [Ramarao 1988]
- 0.16 mM for GTP (37°C, pH 7.5, in the absence of ATP); Homo sapiens [Ruiz-Stewart 2004]
- 0.162 mM for GTP (mutant S510E, temperature not specified in the publication, pH not specified in the publication); Homo sapiens [Otto 2017]
- 0.165 mM for GTP (mutant T513A, temperature not specified in the publication, pH not specified in the publication); Homo sapiens [Otto 2017]
- 0.17 mM for GTP; Arbacia punctulata [Garbers 1976]
- 0.18 mM for GTP (purified recombinant sGC); Bos taurus [Mathis 2008]
- 0.184 mM for GTP (mutant S497E, temperature not specified in the publication, pH not specified in the publication); Homo sapiens [Otto 2017]
- 0.19 mM for GTP (in the absence of NO); Homo sapiens [Koglin 2004]
- 0.195 mM for GTP (mutant S510A, temperature not specified in the publication, pH not specified in the publication); Homo sapiens [Otto 2017]
- 0.196 mM for GTP (mutant S506E, temperature not specified in the publication, pH not specified in the publication); Homo sapiens [Otto 2017]
- 0.221 mM for GTP (mutant S506A, temperature not specified in the publication, pH not specified in the publication); Homo sapiens [Otto 2017]
- 0.23 mM for GTP; Bos taurus [Hakki 1990]
- 0.234 mM for GTP (in the absence of Ca2+ and nitric oxide, in 50 mM HEPES, pH 7.5, at 37°C); Homo sapiens [Ramanathan 2011]
- 0.25 mM for GTP; Rattus norvegicus, Ambystoma tigrinum [Grabow 1996, Koutalos 1995]
- 0.25 mM for GTP (22°C, pH 8.0); Dictyostelium discoideum [Roelofs 2002]
- 0.25 mM for GTP (guanylyl cyclase GCA); Dictyostelium discoideum [Veltman 2004]
- 0.274 mM for GTP; Bos taurus [Koch 1991]
- 0.36 mM for GTP (37°C, pH 7.5, in the presence of 1 mM ATP); Homo sapiens [Ruiz-Stewart 2004]
- 0.37 mM for guanyl-(beta,gamma-methylene)-diphosphonate; Rattus norvegicus [Nakane 1978]
- 0.386 mM for GTP (purified enzyme); Leishmania donovani [Karmakar 2006]
- 0.389 mM for GTP (mutant S497A, temperature not specified in the publication, pH not specified in the publication); Homo sapiens [Otto 2017]
- 0.4 mM for GTP (native enzyme, Mg2+-supported enzyme); Bos taurus [Alfonzo 2006]
- 0.401 mM for GTP (octylglucoside solubilized enzyme, Mg2+-supported enzyme); Bos taurus [Alfonzo 2006]
- 0.4077 mM for GTP (Wistar Kyoto rats, in presence of atrial natriuretic peptide 1-28 and ATP in glomerular membranes); Rattus norvegicus [Woodard 2006]
- 0.41 mM for GTP (22°C, pH 8.0); Dictyostelium sp. [Roelofs 2002]
- 0.414 mM for GTP (soluble guanylyl cyclase sGC); Dictyostelium discoideum [Veltman 2004]
- 0.455 mM for GTP (recombinant enzyme); Leishmania donovani [Karmakar 2006]
- 0.5 mM for GTP (pH 7.6, 30°C); Ipomoea nil [Szmidt-Jaworska 2008]
- 0.5597 mM for GTP (Wistar Kyoto rats, in presence of atrial natriuretic peptide 1-28 in glomerular membranes); Rattus norvegicus [Woodard 2006]
- 0.63 mM for GTP (isozyme RetGC2, stimulated by guanylyl cyclase activating protein 1,in 30 mM MOPS-KOH (pH 7.2), 60 mM KCl, 4 mM NaCl, 1 mM dithiothreitol, 2 mM Ca2+/EGTA buffer, at 30°C); Mus musculus [Peshenko 2011]
- 0.64 mM for GTP (isozyme RetGC1, stimulated by guanylyl cyclase activating protein 1, in 30 mM MOPS-KOH (pH 7.2), 60 mM KCl, 4 mM NaCl, 1 mM dithiothreitol, 2 mM Ca2+/EGTA buffer, at 30°C); Mus musculus [Peshenko 2011]
- 0.66 mM for GTP (with 0.273 mM oxygen); Drosophila melanogaster [Huang 2007]
- 0.667 mM for GTP (Wistar Kyoto rats, in presence of ATP in glomerular membranes); Rattus norvegicus [Woodard 2006]
- 0.7 mM for GTP (isozyme RetGC1, stimulated by guanylyl cyclase activating protein 2, in 30 mM MOPS-KOH (pH 7.2), 60 mM KCl, 4 mM NaCl, 1 mM dithiothreitol, 2 mM Ca2+/EGTA buffer, at 30°C); Mus musculus [Peshenko 2011]
- 0.752 mM for GTP (particulate form); Bos taurus [Bocanera 1999]
- 0.79 mM for GTP (isozyme RetGC2, stimulated by guanylyl cyclase activating protein 2,in 30 mM MOPS-KOH (pH 7.2), 60 mM KCl, 4 mM NaCl, 1 mM dithiothreitol, 2 mM Ca2+/EGTA buffer, at 30°C); Mus musculus [Peshenko 2011]
- 0.8 mM for GTP; Bos taurus [Krishnan 1978]
- 0.82 mM for GTP (under anaerobic conditions); Drosophila melanogaster [Huang 2007]
- 0.8234 mM for GTP (Wistar Kyoto rat, basal GC activity of glomerular membranes); Rattus norvegicus [Woodard 2006]
- 0.857 mM for GTP (in the presence of 2 mM Ca2+ and in the absence of nitric oxide, in 50 mM HEPES, pH 7.5, at 37°C); Homo sapiens [Ramanathan 2011]
- 0.887 mM for GTP (in the presence of 2 mM Ca2+ and 0.05 mM nitric oxide, in 50 mM HEPES, pH 7.5, at 37°C); Homo sapiens [Ramanathan 2011]
- 1.07 mM for GTP; Bos taurus [Aparicio 1995]
- 1.55 mM for GTP (nonstimulated isozyme RetGC1, in 30 mM MOPS-KOH (pH 7.2), 60 mM KCl, 4 mM NaCl, 1 mM dithiothreitol, 2 mM Ca2+/EGTA buffer, at 30°C); Mus musculus [Peshenko 2011]
- 2.16 mM for GTP (pH 7.5, 22°C, wild-type enzyme, wild-type enzyme); Blastocladiella emersonii [Scheib 2018]
- 2.7 mM for Mn2+; Rattus norvegicus [De Jonge 1975]
- 3.18 mM for GTP (nonstimulated isozyme RetGC2, in 30 mM MOPS-KOH (pH 7.2), 60 mM KCl, 4 mM NaCl, 1 mM dithiothreitol, 2 mM Ca2+/EGTA buffer, at 30°C); Mus musculus [Peshenko 2011]
- 5.78 mM for GTP (pH 7.5, 22°C, wild-type enzyme, wild-type enzyme); Catenaria anguillulae [Scheib 2018]
- 6.09 mM for GTP (pH 7.5, 22°C, wild-type enzyme, mutant enzyme E497K/C566D); Catenaria anguillulae [Scheib 2018]

kcat:
- 0.15 s-1 for GTP (pH 7.5, 37°C, not stimulated recombinant enzyme); Homo sapiens [Emmons 2009]
- 0.2-1.3 s-1 for GTP; Bos taurus [Koch 1991]
- 0.34 s-1 for GTP (pH 7.5, 22°C, wild-type enzyme, wild-type enzyme); Blastocladiella emersonii [Scheib 2018]
- 1.01 s-1 for GTP (pH 7.5, 22°C, wild-type enzyme, mutant enzyme E497K/C566D); Catenaria anguillulae [Scheib 2018]
- 1.13 s-1 for GTP (pH 7.5, 22°C, wild-type enzyme, wild-type enzyme); Catenaria anguillulae [Scheib 2018]
- 116 s-1 for GTP (isozyme RetGC2, stimulated by guanylyl cyclase activating protein 1,in 30 mM MOPS-KOH (pH 7.2), 60 mM KCl, 4 mM NaCl, 1 mM dithiothreitol, 2 mM Ca2+/EGTA buffer, at 30°C); Mus musculus [Peshenko 2011]
- 2.6 s-1 for GTP (nonstimulated isozyme RetGC1, in 30 mM MOPS-KOH (pH 7.2), 60 mM KCl, 4 mM NaCl, 1 mM dithiothreitol, 2 mM Ca2+/EGTA buffer, at 30°C); Mus musculus [Peshenko 2011]
- 20 s-1 for GTP (nonstimulated isozyme RetGC2, in 30 mM MOPS-KOH (pH 7.2), 60 mM KCl, 4 mM NaCl, 1 mM dithiothreitol, 2 mM Ca2+/EGTA buffer, at 30°C); Mus musculus [Peshenko 2011]
- 28.7 s-1 for GTP (pH 7.5, 37°C, NO-stimulated recombinant enzyme); Homo sapiens [Emmons 2009]
- 290 s-1 for GTP (pH 7.4, 30°C); Bos taurus [Gille 2004]
- 3.9 s-1 for GTP; Bos taurus [Aparicio 1995]
- 33 s-1 for GTP (isozyme RetGC1, stimulated by guanylyl cyclase activating protein 2, in 30 mM MOPS-KOH (pH 7.2), 60 mM KCl, 4 mM NaCl, 1 mM dithiothreitol, 2 mM Ca2+/EGTA buffer, at 30°C); Mus musculus [Peshenko 2011]
- 74 s-1 for GTP (isozyme RetGC1, stimulated by guanylyl cyclase activating protein 1, in 30 mM MOPS-KOH (pH 7.2), 60 mM KCl, 4 mM NaCl, 1 mM dithiothreitol, 2 mM Ca2+/EGTA buffer, at 30°C); Mus musculus [Peshenko 2011]
- 94 s-1 for GTP (isozyme RetGC2, stimulated by guanylyl cyclase activating protein 2,in 30 mM MOPS-KOH (pH 7.2), 60 mM KCl, 4 mM NaCl, 1 mM dithiothreitol, 2 mM Ca2+/EGTA buffer, at 30°C); Mus musculus [Peshenko 2011]

kcat/KM:
- 0.16 mM-1 s-1 for GTP (pH 7.5, 22°C, wild-type enzyme, wild-type enzyme); Blastocladiella emersonii [Scheib 2018]
- 0.17 mM-1 s-1 for GTP (pH 7.5, 22°C, wild-type enzyme, mutant enzyme E497K/C566D); Catenaria anguillulae [Scheib 2018]
- 0.2 mM-1 s-1 for GTP (pH 7.5, 22°C, wild-type enzyme, wild-type enzyme); Catenaria anguillulae [Scheib 2018]

Specific activity:
- cGMP production in wild-type and sGCalpha1 KO mice; Mus musculus [Dhaese 2008b]
- different values if assayed with Mg2+ or Mn2+; Caulobacter vibrioides [Sun 1974]
- 0.00000045 µmol/min/mg (activity in cotyledons); Ipomoea nil [Szmidt-Jaworska 2008]
- 0.00000048 µmol/min/mg (activity in seedlings); Ipomoea nil [Szmidt-Jaworska 2008]
- 0.0056 µmol/min/mg (basal sGC activity); Homo sapiens [Lee 2000]
- 0.0096 µmol/min/mg (recombinant intracellular domain of GCC); Homo sapiens [Vijayachandra 2000]
- 0.022 µmol/min/mg (purified recombinant sGC); Bos taurus [Mathis 2008]
- 0.034 µmol/min/mg (basal activity in the absence of NO); Homo sapiens [Koglin 2004]
- 0.041 µmol/min/mg; Rattus norvegicus [Nakane 1978]
- 0.047 µmol/min/mg (mutant enzyme D102N, at pH 8.5 and 33°C, in the absence of any stimulator); Rattus norvegicus [Baskaran 2011a]
- 0.073 µmol/min/mg (mutant enzyme D102E, at pH 8.5 and 33°C, in the absence of any stimulator); Rattus norvegicus [Baskaran 2011a]
- 0.087 µmol/min/mg (mutant enzyme D102N, at pH 8.5 and 33°C, in the presence of 0.1 mM protoporphyrin-IX); Rattus norvegicus [Baskaran 2011a]
- 0.108 µmol/min/mg (mutant enzyme F120A, at pH 8.5 and 33°C, in the presence of 0.1 mM protoporphyrin-IX); Rattus norvegicus [Baskaran 2011a]
- 0.11 µmol/min/mg; Bos taurus [Serfass 1998]
- 0.12 µmol/min/mg (basal activity); Rattus norvegicus [Lamothe 2004]
- 0.128 µmol/min/mg (mutant enzyme D102E, at pH 8.5 and 33°C, in the presence of 0.1 mM 5-[1-(phenylmethyl)-1H-indazol-3-yl]-2-furanmethanol); Rattus norvegicus [Baskaran 2011a]
- 0.152 µmol/min/mg (mutant enzyme D102E, at pH 8.5 and 33°C, in the presence of 0.1 mM 5-[1-(phenylmethyl)-1H-indazol-3-yl]-2-furanmethanol); Rattus norvegicus [Baskaran 2011a]
- 0.16 µmol/min/mg (mutant enzyme D102A, at pH 8.5 and 33°C, in the presence of 0.1 mM protoporphyrin-IX); Rattus norvegicus [Baskaran 2011a]
- 0.161 µmol/min/mg (mutant enzyme D102A, at pH 8.5 and 33°C, in the absence of any stimulator); Rattus norvegicus [Baskaran 2011a]
- 0.168 µmol/min/mg (mutant enzyme D102E, at pH 8.5 and 33°C, in the presence of 0.1 mM protoporphyrin-IX); Rattus norvegicus [Baskaran 2011a]
- 0.169 µmol/min/mg (mutant enzyme F120A, at pH 8.5 and 33°C, in the absence of any stimulator); Rattus norvegicus [Baskaran 2011a]
- 0.172 µmol/min/mg (mutant enzyme F120A, at pH 8.5 and 33°C, in the presence of 0.1 mM 5-[1-(phenylmethyl)-1H-indazol-3-yl]-2-furanmethanol); Rattus norvegicus [Baskaran 2011a]
- 0.202 µmol/min/mg (mutant enzyme D102N, at pH 8.5 and 33°C, in the presence of 0.1 mM 5-[1-(phenylmethyl)-1H-indazol-3-yl]-2-furanmethanol); Rattus norvegicus [Baskaran 2011a]
- 0.205 µmol/min/mg; Homo sapiens [Chhajlani 1989]
- 0.229 µmol/min/mg (mutant enzyme D102N, at pH 8.5 and 33°C, in the presence of 0.1 mM 5-[1-(phenylmethyl)-1H-indazol-3-yl]-2-furanmethanol); Rattus norvegicus [Baskaran 2011a]
- 0.229 µmol/min/mg (wild type enzyme, at pH 8.5 and 33°C, in the absence of any stimulator); Rattus norvegicus [Baskaran 2011a]
- 0.231 µmol/min/mg (mutant enzyme F120A, at pH 8.5 and 33°C, in the presence of 0.1 mM 5-[1-(phenylmethyl)-1H-indazol-3-yl]-2-furanmethanol and 0.1 mM 5-[1-(phenylmethyl)-1H-indazol-3-yl]-2-furanmethanol); Rattus norvegicus [Baskaran 2011a]
- 0.276 µmol/min/mg (with Mn2+); Rattus norvegicus [Braughler 1979]
- 0.278 µmol/min/mg (mutant enzyme F120A, at pH 8.5 and 33°C, in the presence of 0.1 mM 5-[1-(phenylmethyl)-1H-indazol-3-yl]-2-furanmethanol); Rattus norvegicus [Baskaran 2011a]
- 0.287 µmol/min/mg; Bos taurus [Koch 1991]
- 0.29 µmol/min/mg (pulmonary artery homogenate in absence of NO); Sus scrofa [Perkins 2009]
- 0.292 µmol/min/mg (mutant enzyme D102E, at pH 8.5 and 33°C, in the presence of 0.1 mM 5-[1-(phenylmethyl)-1H-indazol-3-yl]-2-furanmethanol and 0.1 mM 5-[1-(phenylmethyl)-1H-indazol-3-yl]-2-furanmethanol); Rattus norvegicus [Baskaran 2011a]
- 0.354 µmol/min/mg (mutant enzyme D102A, at pH 8.5 and 33°C, in the presence of 0.1 mM 5-[1-(phenylmethyl)-1H-indazol-3-yl]-2-furanmethanol); Rattus norvegicus [Baskaran 2011a]
- 0.431 µmol/min/mg (wild type enzyme, at pH 8.5 and 33°C, in the presence of 0.1 mM protoporphyrin-IX); Rattus norvegicus [Baskaran 2011a]
- 0.53 µmol/min/mg (pulmonary artery homogenate after 24 h of treatment with NO); Sus scrofa [Perkins 2009]
- 0.662 µmol/min/mg (mutant enzyme D102A, at pH 8.5 and 33°C, in the presence of 0.1 mM 5-[1-(phenylmethyl)-1H-indazol-3-yl]-2-furanmethanol and 0.1 mM 5-[1-(phenylmethyl)-1H-indazol-3-yl]-2-furanmethanol); Rattus norvegicus [Baskaran 2011a]
- 0.693 µmol/min/mg; Rattus norvegicus [Garbers 1979]
- 0.94 µmol/min/mg; Homo sapiens [Kosarikov 2001]
- 1.063 µmol/min/mg (mutant enzyme D102N, at pH 8.5 and 33°C, in the presence of 0.1 mM 5-[1-(phenylmethyl)-1H-indazol-3-yl]-2-furanmethanol and 0.1 mM 5-[1-(phenylmethyl)-1H-indazol-3-yl]-2-furanmethanol); Rattus norvegicus [Baskaran 2011a]
- 1.232 µmol/min/mg (mutant enzyme D102A, at pH 8.5 and 33°C, in the presence of 0.1 mM 5-[1-(phenylmethyl)-1H-indazol-3-yl]-2-furanmethanol); Rattus norvegicus [Baskaran 2011a]
- 1.33 µmol/min/mg (purified recombinant sGC in presence of 3-ethyl-3-(ethylaminoethyl)-1-hydroxy-2-oxo-1-triazene); Bos taurus [Mathis 2008]
- 1.38 µmol/min/mg (pulmonary artery homogenate after 2 h of treatment with NO); Sus scrofa [Perkins 2009]
- 1.43 µmol/min/mg (wild type enzyme, at pH 8.5 and 33°C, in the presence of 0.1 mM 5-[1-(phenylmethyl)-1H-indazol-3-yl]-2-furanmethanol); Rattus norvegicus [Baskaran 2011a]
- 12 µmol/min/mg; Arbacia punctulata [Garbers 1976]
- 12.1 µmol/min/mg (in the presence of 0.1 mM N-(beta-D-glucopyranosyl-N2-acetyl-S-nitroso-D,L-penicillaminamide) and YC-1); Rattus norvegicus [Lamothe 2004]
- 15.2 µmol/min/mg; Arbacia punctulata [Radany 1983]
- 15.7 µmol/min/mg (with Mg2+); Bos taurus [Gerzer 1981]
- 16.81 µmol/min/mg (pH 7.4, 37°C); Bos taurus [Russwurm 2005]
- 17.5 µmol/min/mg; Bos taurus [Horio 1991]
- 2.96 µmol/min/mg (in the presence of 0.1 mM 2,2-diethyl-1-nitroso-oxyhydrazine as NO source); Homo sapiens [Koglin 2004]
- 22.1 µmol/min/mg (NO-stimulated sGC); Homo sapiens [Martin 2003]
- 3.25 µmol/min/mg (sodium nitroprusside activated sGC activity); Homo sapiens [Lee 2000]
- 3.328 µmol/min/mg (wild type enzyme, at pH 8.5 and 33°C, in the presence of 0.1 mM 5-[1-(phenylmethyl)-1H-indazol-3-yl]-2-furanmethanol); Rattus norvegicus [Baskaran 2011a]
- 3.402 µmol/min/mg (wild type enzyme, at pH 8.5 and 33°C, in the presence of 0.1 mM 5-[1-(phenylmethyl)-1H-indazol-3-yl]-2-furanmethanol and 0.1 mM 5-[1-(phenylmethyl)-1H-indazol-3-yl]-2-furanmethanol); Rattus norvegicus [Baskaran 2011a]
- 38 µmol/min/mg; Bos taurus [Muelsch 1991]
- 4.03 µmol/min/mg; Bos taurus [Aparicio 1995]

References:
[Ramarao 1988] Ramarao, C.S.; Garbers, D.L. Purification and properties of the phosphorylated form of guanylate cyclase (1988), J. Biol. Chem., 263, 1524-1529.
[Nagao 1987] Nagao,S.; Nozawa, Y. Properties of digitonin-solubilized calmodulin-dependent guanylate cyclase from the plasma membranes of Tetrahymena pyriformis NT-1 cells (1987), Arch. Biochem. Biophys., 252, 179-187.
[Radany 1983] Radany, E.W.; Gerzer, R.; Garbers, D.L. Purification and characterization of particulate guanylate cyclase from sea urchin spermatozoa (1983), J. Biol. Chem., 258, 8346-8351.
[Ohlstein 1982] Ohlstein, E.H.; Wood, K.S.; Ignarro, L.J. Purification and properties of heme-deficient hepatic soluble guanylate cyclase: effects of heme and other factors on enzyme activation by NO, NO-heme, and protoporphyrin IX (1982), Arch. Biochem. Biophys., 218, 187-198.
[Gerzer 1981] Gerzer, R.; Hofmann, F.; Schultz, G. Purification of a soluble, sodium-nitroprusside-stimulated guanylate cyclase from bovine lung (1981), Eur. J. Biochem., 116, 479-486.
[Zwiller 1981] Zwiller, J.; Basset, P.; Mandel, P. Rat brain guanylate cyclase. Purification, amphiphilic properties and immunological characterization (1981), Biochim. Biophys. Acta, 658, 64-75.
[Spruill 1979] Spruill, W.A.; Steiner, A.L.; Earp, H.S. Characterization of rat testicular guanylate cyclase during development (1979), Biochim. Biophys. Acta, 587, 484-494.
[Braughler 1979] Braughler, J.M.; Mittal, C.K.; Murad, F. Purification of soluble guanylate cyclase from rat liver (1979), Proc. Natl. Acad. Sci. USA, 76, 219-222.
[Garbers 1979] Garbers, D.L. Purification of soluble guanylate cyclase from rat lung (1979), J. Biol. Chem., 254, 240-243.
[Tsai 1978] Tsai, S.C.; Manganiello, V.C.; Vaughan, M. Purification of guanylate cyclase from rat liver supernatant (1978), J. Biol. Chem., 253, 8452-8457.
[Nakane 1978] Nakane, M.; Deguchi, T. Purification and properties of guanylate cyclase from the synaptosomal soluble fraction of rat brain (1978), Biochim. Biophys. Acta, 525, 275-285.
[Krishnan 1978] Krishnan, N.; Fletcher, R.T.; Chader, G.J.; Krishna, G. Characterization of guanylate cyclase of rod outer segments of the bovine retina (1978), Biochim. Biophys. Acta, 523, 506-515.
[Asano 1977] Asano, T.; Hidaka, H. Purification of guanylate cyclase from human platelets and effect of arachidonic acid peroxide (1977), Biochem. Biophys. Res. Commun., 78, 910-918.
[Craven 1976] Craven, P.A.; DeRubertis, F.R. Properties and subcellular distribution of guanylate cyclase activity in rat renal medulla: correlation with tissue content of guanosine 3 ,5 -monophosphate (1976), Biochemistry, 15, 5131-5137.
[Garbers 1976] Garbers, D.L. Sea urchin sperm guanylate cyclase. Purification and loss of cooperativity (1976), J. Biol. Chem., 251, 4071-4077.
[Durham 1976] Durham, J.P. Guanylate cyclase: assay and properties of the particulate and supernatant enzymes in mouse parotid (1976), Eur. J. Biochem., 61, 535-544.
[Macchia 1975] Macchia, V.; Varrone, S.; Weissbach, H.; Miller, D.L.; Pastan, I. Guanylate cyclase in Escherichia coli. Purification and properties (1975), J. Biol. Chem., 250, 6214-6217.
[De Jonge 1975] De Jonge, H.R. Properties of guanylate cyclase and levels of cyclic GMP in rat small intestinal villous and crypt cells (1975), FEBS Lett., 55, 143-152.
[White 1974] White, A.A.; Zenser, T.V. Preparation and characterization of guanylate cyclase from bovine lung (1974), Methods Enzymol., 38C, 192-195.
[Hakki 1990] Hakki, S.; Sitaramayya, A. Guanylate cyclase from bovine rod outer segments: solubilization, partial purification, and regulation by inorganic pyrophosphate (1990), Biochemistry, 29, 1088-1094.
[Sun 1974] Sun, I.C.; Shapiro, L.; Rosen, O.M. Purification and characterization of guanylate cyclase from Caulobacter crescentus (1974), Biochem. Biophys. Res. Commun., 61, 193-203.
[Hardman 1969] Hardman, J.C.; Sutherland, E.W. Guanyl cyclase, an enzyme catalyzing the formation of guanosine 3 ,5 -monophosphate from guanosine trihosphate (1969), J. Biol. Chem., 244, 6363-6370.
[Russwurm 1998] Russwurm, M.; Behrends, S.; Harteneck, C.; Koesling, D. Functional properties of a naturally occurring isoform of soluble guanylyl cyclase (1998), Biochem. J., 335, 125-130.
[Serfass 1998] Serfass, L.; Burstyn, J.N. Effect of heme oxygenase inhibitors on soluble guanylyl cyclase activity (1998), Arch. Biochem. Biophys., 359, 8-16.
[Koch 1991] Koch, K.W. Purification and identification of photoreceptor guanylate cyclase (1991), J. Biol. Chem., 266, 8634-8637.
[Bocanera 1999] Bocanera, L.V.; Martinetto, H.; Flawia, M.M.; Pisarev, M.A. Partial characterization of guanylyl cyclase activity in calf thyroid (1999), Endocr. Res., 25, 215-228.
[Aparicio 1995] Aparicio, J.G.; Applebury, M.L. The bovine photoreceptor outer segment guanylate cyclase: purification, kinetic properties, and molecular size (1995), Protein Expr. Purif., 6, 501-511.
[Grabow 1996] Grabow, M.; Chakraborty, G.; Ledeen, R.W. Characterization of guanylyl cyclase in purified myelin (1996), Neurochem. Res., 21, 457-462.
[Chhajlani 1989] Chhajlani, V.; Axelsson, K.; Ahlner, J.; Wikberg, J.E.S. Purification of soluble guanylate cyclase enzyme from human platelets (1989), Biochem. Int., 19, 1039-1044.
[Koutalos 1995] Koutalos, Y.; Nakatani, K.; Tamura, T.; Yau, K.W. Characterization of guanylate cyclase activity in single retinal rod outer segments (1995), J. Gen. Physiol., 106, 863-890.
[Horio 1991] Horio, Y.; Murad, F. Purification of guanylyl cyclase from rod outer segments (1991), Biochim. Biophys. Acta, 1133, 81-88.
[Muelsch 1991] Muelsch, A.; Gerzer, R. Purification of heme-containing soluble guanylyl cyclase (1991), Methods Enzymol., 195, 377-383.
[Serfass 2001] Serfass, L.; Carr, H.S.; Aschenbrenner, L.M.; Burstyn, J.N. Calcium ion downregulates soluble guanylyl cyclase activity: Evidence for a two-metal ion catalytic mechanism (2001), Arch. Biochem. Biophys., 387, 47-56.
[Kosarikov 2001] Kosarikov, D.N.; Young, P.; Uversky, V.N.; Gerber, N.C. Human soluble guanylate cyclase: functional expression, purification and structural characterization (2001), Arch. Biochem. Biophys., 388, 185-197.
[Koglin 2004] Koglin, M.; Behrends, S. Native human nitric oxide sensitive guanylyl cyclase: purification and characterization (2004), Biochem. Pharmacol., 67, 1579-1585.
[Vijayachandra 2000] Vijayachandra, K.; Guruprasad, M.; Bhandari, R.; Manjunath, U.H.; Somesh, B.P.; Srinivasan, N.; Suguna, K.; Visweswariah, S.S. Biochemical characterization of the intracellular domain of the human guanylyl cyclase C receptor provides evidence for a catalytically active homotrimer (2000), Biochemistry, 39, 16075-16083.
[Lamothe 2004] Lamothe, M.; Chang, F.J.; Balashova, N.; Shirokov, R.; Beuve, A. Functional Characterization of Nitric Oxide and YC-1 Activation of Soluble Guanylyl Cyclase: Structural Implication for the YC-1 Binding Site? (2004), Biochemistry, 43, 3039-3048.
[Schmidt 2003] Schmidt, P.; Schramm, M.; Schroder, H.; Stasch, J.P. Mechanisms of nitric oxide independent activation of soluble guanylyl cyclase (2003), Eur. J. Pharmacol., 468, 167-174.
[Roelofs 2002] Roelofs, J.; Van Haastert, P.J.M. Characterization of two unusual guanylyl cyclases from Dictyostelium (2002), J. Biol. Chem., 277, 9167-9174.
[Koglin 2003] Koglin, M.; Behrends, S. A Functional domain of the a1 subunit of soluble guanylyl cyclase is necessary for activation of the enzyme by nitric oxide and YC-1 but is not involved in heme binding (2003), J. Biol. Chem., 278, 12590-12597.
[Martin 2003] Martin, E.; Sharina, I.; Kots, A.; Murad, F. A constitutively activated mutant of human soluble guanylyl cyclase (sGC): Implication for the mechanism of sGC activation (2003), Proc. Natl. Acad. Sci. USA, 100, 9208-9213.
[Ruiz-Stewart 2004] Ruiz-Stewart, I.; Tiyyagura, S.R.; Lin, J.E.; Kazerounian, S.; Pitari, G.M.; Schulz, S.; Martin, E.; Murad, F.; Waldman, S.A. Guanylyl cyclase is an ATP sensor coupling nitric oxide signaling to cell metabolism (2004), Proc. Natl. Acad. Sci. USA, 101, 37-42.
[Lee 2000] Lee, Y.C.; Martin, E.; Murad, F. Human recombinant soluble guanylyl cyclase: expression, purification, and regulation (2000), Proc. Natl. Acad. Sci. USA, 97, 10763-10768.
[Winger 2005] Winger, J.A.; Marletta, M.A. Expression and characterization of the catalytic domains of soluble guanylate cyclase: interaction with the heme domain (2005), Biochemistry, 44, 4083-4090.
[Gille 2004] Gille, A.; Lushington, G.H.; Mou, T.C.; Doughty, M.B.; Johnson, R.A.; Seifert, R. Differential inhibition of adenylyl cyclase isoforms and soluble guanylyl cyclase by purine and pyrimidine nucleotides (2004), J. Biol. Chem., 279, 19955-19969.
[Russwurm 2005] Russwurm, M.; Koesling, D. Purification and characterization of NO-sensitive guanylyl cyclase (2005), Methods Enzymol., 396, 492-501.
[Veltman 2004] Veltman, D.M.; Bosgraaf, L.; van Haastert, P.J.M. Unusual guanylyl cyclases and cGMP signaling in Dictyostelium discoideum (2004), Vitam. Horm., 69, 95-115.
[Woodard 2006] Woodard, G.E.; Zhao, J.; Rosado, J.A. Different effect of ATP on ANP receptor guanylyl cyclase in spontaneously hypertensive and normotensive rats (2006), Acta Physiol. (Oxf.), 188, 195-206.
[Duda 2008] Duda, T.; Sharma, R.K. ONE-GC membrane guanylate cyclase, a trimodal odorant signal transducer (2008), Biochem. Biophys. Res. Commun., 367, 440-445.
[Huang 2007] Huang, S.H.; Rio, D.C.; Marletta, M.A. Ligand binding and inhibition of an oxygen-sensitive soluble guanylate cyclase, Gyc-88E, from Drosophila (2007), Biochemistry, 46, 15115-15122.
[Karmakar 2006] Karmakar, S.; Ukil, A.; Mukherjee, S.; Das, P.K. Regulation of guanylyl cyclase by intracellular Ca2+ in relation to the infectivity of the protozoan parasite, Leishmania donovani (2006), Int. J. Biochem. Cell Biol., 38, 1277-1289.
[Yazawa 2006] Yazawa, S.; Tsuchiya, H.; Hori, H.; Makino, R. Functional characterization of two nucleotide-binding sites in soluble guanylate cyclase (2006), J. Biol. Chem., 281, 21763-21770.
[Alfonzo 2006] Alfonzo, M.J.; de Aguilar, E.P.; de Murillo, A.G.; de Villarroel, S.S.; de Alfonzo, R.G.; Borges, A.; de Becemberg, I.L. Characterization of a G protein-coupled guanylyl cyclase-B receptor from bovine tracheal smooth muscle (2006), J. Recept. Signal Transduct. Res., 26, 269-297.
[Perkins 2009] Perkins, W.J.; Kost, S.L.; Danielson, M.A. Prolonged NO treatment decreases alpha adrenoreceptor agonist responsiveness in porcine pulmonary artery due to persistent soluble guanylyl cyclase activation (2009), Am. J. Physiol. Lung Cell Mol. Physiol., 296, 666-673.
[Winger 2008] Winger, J.A.; Derbyshire, E.R.; Lamers, M.H.; Marletta, M.A.; Kuriyan, J. The crystal structure of the catalytic domain of a eukaryotic guanylate cyclase (2008), BMC Struct. Biol., 8, 42.
[Bolin 2009] Bolin, C.; Cardozo-Pelaez, F. Characterization of oxidized guanosine 5-triphosphate as a viable inhibitor of soluble guanylyl cyclase (2009), Free Radic. Biol. Med., 46, 828-835.
[Roy 2008] Roy, B.; Halvey, E.J.; Garthwaite, J. An enzyme-linked receptor mechanism for nitric oxide-activated guanylyl cyclase (2008), J. Biol. Chem., 283, 18841-18851.
[Hu 2008] Hu, X.; Murata, L.B.; Weichsel, A.; Brailey, J.L.; Roberts, S.A.; Nighorn, A.; Montfort, W.R. Allostery in recombinant soluble guanylyl cyclase from Manduca sexta (2008), J. Biol. Chem., 283, 20968-20977.
[Szmidt-Jaworska 2008] Szmidt-Jaworska, A.; Jaworski, K.; Kopcewicz, J. Effect of light on soluble guanylyl cyclase activity in Pharbitis nil seedlings (2008), J. Photochem. Photobiol. B Biol., 93, 9-15.
[Mayer 2008] Mayer, B.; Kleschyov, A.L.; Stessel, H.; Russwurm, M.; Munzel, T.; Koesling, D.; Schmidt, K. Inactivation of soluble guanylate cyclase by stoichiometric S-nitrosation (2008), Mol. Pharmacol., 75, 886-891.
[Dhaese 2008b] Dhaese, I.; Vanneste, G.; Sips, P.; Buys, E.S.; Brouckaert, P.; Lefebvre, R.A. Small intestinal motility in soluble guanylate cyclase alpha1 knockout mice: (Jejunal phenotyping of sGCalpha1 knockout mice) (2008), Naunyn Schmiedebergs Arch. Pharmacol., 379, 473-487.
[Mathis 2008] Mathis, K.J.; Emmons, T.L.; Curran, D.F.; Day, J.E.; Tomasselli, A.G. High yield purification of soluble guanylate cyclase from bovine lung (2008), Protein Expr. Purif., 60, 58-63.
[Emmons 2009] Emmons, T.L.; Mathis, K.J.; Shuck, M.E.; Reitz, B.A.; Curran, D.F.; Walker, M.C.; Leone, J.W.; Day, J.E.; Bienkowski, M.J.; Fischer, H.D.; Tomasselli, A.G. Purification and characterization of recombinant human soluble guanylate cyclase produced from baculovirus-infected insect cells (2009), Protein Expr. Purif., 65, 133-139.
[Newton 2010] Newton, M.; Niewczas, I.; Clark, J.; Bellamy, T.C. A real-time fluorescent assay of the purified nitric oxide receptor, guanylyl cyclase (2010), Anal. Biochem., 402, 129-136.
[James 2009] James, L.R.; Griffiths, C.H.; Garthwaite, J.; Bellamy, T.C. Inhibition of nitric oxide-activated guanylyl cyclase by calmodulin antagonists (2009), Br. J. Pharmacol., 158, 1454-1464.
[Suryanarayana 2009] Suryanarayana, S.; Goettle, M.; Huebner, M.; Gille, A.; Mou, T.C.; Sprang, S.R.; Richter, M.; Seifert, R. Differential inhibition of various adenylyl cyclase isoforms and soluble guanylyl cyclase by 2,3-O-(2,4,6-trinitrophenyl)-substituted nucleoside 5-triphosphates (2009), J. Pharmacol. Exp. Ther., 330, 687-695.
[Baskaran 2011a] Baskaran, P.; Heckler, E.J.; van den Akker, F.; Beuve, A. Aspartate 102 in the heme domain of soluble guanylyl cyclase has a key role in NO activation (2011), Biochemistry, 50, 4291-4297.
[Peshenko 2011] Peshenko, I.V.; Olshevskaya, E.V.; Savchenko, A.B.; Karan, S.; Palczewski, K.; Baehr, W.; Dizhoor, A.M. Enzymatic properties and regulation of the native isozymes of retinal membrane guanylyl cyclase (RetGC) from mouse photoreceptors (2011), Biochemistry, 50, 5590-5600.
[Ramanathan 2011] Ramanathan, S.; Mazzalupo, S.; Boitano, S.; Montfort, W.R. Thrombospondin-1 and angiotensin II inhibit soluble guanylyl cyclase through an increase in intracellular calcium concentration (2011), Biochemistry, 50, 7787-7799.
[Robinson 2011] Robinson, J.W.; Potter, L.R. ATP potentiates competitive inhibition of guanylyl cyclase A and B by the staurosporine analog, Go6976: Reciprocal regulation of ATP and GTP binding (2011), J. Biol. Chem., 286, 33841-33844.
[Otto 2017] Otto, N.M.; McDowell, W.G.; Dickey, D.M.; Potter, L.R. A glutamate-substituted mutant mimics the phosphorylated and active form of guanylyl cyclase-A (2017), Mol. Pharmacol., 92, 67-74 .
[Scheib 2018] Scheib, U.; Broser, M.; Constantin, O.M.; Yang, S.; Gao, S.; Mukherjee, S.; Stehfest, K.; Nagel, G.; Gee, C.E.; Hegemann, P5 Rhodopsin-cyclases for photocontrol of cGMP/cAMP and 2.3 A structure of the adenylyl cyclase domain (2018), Nat. Commun., 9, 2046 .